Curated chemical-gene interactions, Comparative Toxicogenomics Database
Organism: Mus musculus

Effects on cell and tissue processes:
- the compound inhibits the reaction [INS protein results in increased establishment of protein localization to plasma membrane], in 3T3-L1 Cells (PMID 30591588)
- the compound inhibits the reaction [[INS protein results in increased establishment of protein localization to plasma membrane] which affects the localization of SLC2A4 protein], in 3T3-L1 Cells (PMID 30591588)

Compound: Cetylpyridinium (MeSH D002594)
